Reaction: H2O + 5-Hydroxyisourate <-> 5-Hydroxy-2-oxo-4-ureido-2,5-dihydro-1H-imidazole-5-carboxylate (SABIO-RK)

Glycine max: hydroxyisourate hydrolase (EC 3.5.2.17), HIUH (Q8S3J3). Source: Identification and purification of hydroxyisourate hydrolase, a novel ureide-metabolizing enzyme (PMID 10567345).
  5-Hydroxyisourate + H2O => 5-Hydroxy-2-oxo-4-ureido-2,5-dihydro-1H-imidazole-5-carboxylate; tissue nodule; rate law Michaelis-Menten; pH 7.2, 25 °C; Km(5-Hydroxyisourate) 1.5e-05 ± 3e-06 M, kcat 11 s^-1, concentration(5-Hydroxyisourate) 0.0001 M